A biosynthetic gene cluster
Organism: Chrysosporium merdarium (NCBI taxon 108922)
Biosynthetic class: PKS
Locus: MN832834.1, positions 1-18330. Evidence linking the locus to the compound: Heterologous expression
Annotation: completeness unknown, quality questionable.

Genes, in cluster order
- spoP (QNT61260.1): polyketide synthase. predicted role: biosynthetic; domain order SAT - PKS_KS(Iterative-KS) - PKS_AT - PT - PP-binding
- spoB (QNT61261.1): metallo-beta-lactamase. predicted role: biosynthetic, additional
- spoR (QNT61262.1): regulatory protein
- spoF (QNT61263.1): fasciclin domain-containing protein
- spoL (QNT61264.1): laccase
- spoM (QNT61265.1): O-methyltransferase. predicted role: biosynthetic, additional

References: PMID 32227858

This cluster makes sporandol (MIBiG BGC0002507).

Compounds
- sporandol: SMILES COC1=C(C2=C(OC)C=C3C=C(C)C(C(C)=O)=C(O)C3=C2O)C(O)=C2C(O)=C(C(C)=O)C(C)=CC2=C1; database ids npatlas:NPA032792